HIVEP1: innate immunity interactions
Curated in InnateDB. Organism: Homo sapiens.

Complex of 10 interactors (physical association). anti tag coimmunoprecipitation, epithelial cell, embryonic kidney cell line, PMID 21903422